Comparison between Timelines of Transcriptional Regulation in Mammals, Birds, and Teleost Fish Somitogenesis
Comparison between Timelines of Transcriptional Regulation in Mammals, Birds, and Teleost Fish Somitogenesis. Bernard Fongang, et al. PLoS One. 2016;11(5):e0155802. PMC4871587, Fig 3

Position of a gene symbol on the plots reflects time of peak timing (angle; clockwise) and the mean expression level (genes with high expression level are closer to the center). The timing is based on 90 and 30 minutes periodicity for the chicken and zebrafish somite cycle respectively. Genes are color-coded according to their known pathway association with green for Notch, brown for Fgf, and purple for Wnt. Genes in blue have never been reported as cyclic but are regulated during chicken and zebrafish somitogenesis. Also, a comparison with Fig 3 of [] suggests that notable similarities exist between the temporal organization of the pathways involved in the somite clock in chick and mouse, with certain aspects (as the phase of expression of Notch genes) conserved also in the zebrafish.

Possible Homo sapiens genes, matched automatically to the figure's text: FGF3, RRM1, HEY, NUP37, GRB2, PLCG2, LFNG, UTP11, HAS2, ECH1, DUSP22, AZI2, MYC
